Pathway figure: Physical approximation of APP and BACE-1 - a key event in Alzheimer’s disease pathogenesis
Paper: The physical approximation of APP and BACE-1 - a key event in Alzheimer’s disease pathogenesis. Jichao Sun, et al. Dev Neurobiol. ;78(3):340-347. PMC7336871, F2
Possible Homo sapiens genes, matched automatically to the figure's text: SNX27, SNX15, NUMB, BIN1, SNAPIN, GGA3, SNX4, BECN1, CD2AP, PACS1, APP, BACE1

Caption: APP and BACE-1 interact in acidic endosomes after internalization. Further sorting/retrieval pathways help degrade and/or recycle these proteins, limiting excessive APP β-cleavage in acidic endosomes. The retromer complex binds to the adaptor protein sorLA, which in turn binds to APP and mediates its retrieval to the trans-Golgi network. APP recycling back to plasma membrane is mediated by sorLA, SNX27, SNX15 and Par3/Numb. BECN1, CD2AP and PI3P/VPS34 modulate APP turnover and stability by sorting it into lysosomes. The retrieval pathway of BACE-1 is mediated by the retromer complex and sorting proteins GGA and PACS1. The recycling pathway of BACE-1 may be regulated by Rab11, and sorting of BACE-1 to lysosome for degradation is thought to be mediated by BIN1, Snapin, GGA3 and SNX4.
